A compound

Properties
Formula: C20H26N2O3
Exact mass: 342.1943
Mol weight: 342.432

This compound is Compound IV.
KEGG compound C06496
Also called: 5-(7-(4-(4,5-Dihydro-2-oxazolyl)phenoxy)heptyl)-3-methylisoxazole; Disoxaril

Comment
Same as: D03874

Cross-references
PubChem: 8727
ChEBI: 3846
PDB-CCD: W71[PDBj]
NIKKAJI: J22.038H
